N-demethylindolmycin N-methyltransferase
KEGG ortholog K21282
Symbol: ind7
EC: 2.1.1.328

## Reactions catalysed
  S-Adenosyl-L-methionine + N-Demethylindolmycin <=> S-Adenosyl-L-homocysteine + Indolmycin (R11534)

## Functional classification
  KEGG Orthology (KO) > Not Included in Pathway or Brite > Unclassified: metabolism > Enzymes with EC numbers
  Enzymes > 2. Transferases > 2.1  Transferring one-carbon groups > 2.1.1  Methyltransferases > 2.1.1.328  N-demethylindolmycin N-methyltransferase

## Cross-references
  COG: COG0500

## References
  Du YL et al. In vitro reconstitution of indolmycin biosynthesis reveals the molecular basis of oxazolinone assembly. Proc Natl Acad Sci U S A 112:2717-22 (2015) doi:10.1073/pnas.1419964112
